Msgn1 (MGI:MGI:1860483)
Organism: Mus musculus
Type: Gene Ontology causal activity model

Annotated activities:
- Msgn1 has DNA-binding transcription activator activity, RNA polymerase II-specific; input Lfng [direct assay: PMID 21750544]
- Msgn1 has chromatin binding; input Dll1 [direct assay: PMID 21750544]
- Msgn1 has chromatin binding; input Dll3 [direct assay: PMID 21750544]
- Msgn1 has chromatin binding; input Notch2 [direct assay: PMID 21750544]
- Msgn1 has chromatin binding; input Maml3 [direct assay: PMID 21750544]
- Msgn1 has chromatin binding; input Lfng [direct assay: PMID 21750544]
- Msgn1 has chromatin binding; input Notch1 [direct assay: PMID 21750544]
- Msgn1 acts causally upstream of or within somitogenesis [mutant phenotype: PMID 11124811]
- Msgn1 acts causally upstream of or within segment specification [mutant phenotype: PMID 11124811]